SPOCD1: innate immunity interactions
Curated in InnateDB. Organism: Homo sapiens.

EGR1 interacts with SPOCD1 (physical association; SPOCD1 dna). chromatin immunoprecipitation assay, monocyte, peripheral blood, PMID 19374776